Phosphoribosylaminoimidazole-succinocarboxamide synthase (ADE1, YAR015W, UniProt P27616); also called SAICAR synthetase

Organism: Saccharomyces cerevisiae S288C
EC: 6.3.2.6
General function: Involved in ATP binding
Specific function: ATP + 5-amino-1-(5-phospho-D- ribosyl)imidazole-4-carboxylate + L-aspartate = ADP + phosphate + (S)-2-(5-amino-1-(5-phospho-D-ribosyl)imidazole-4- carboxamido)succinate

Reactions:
5-amino-1-(5-phospho-D-ribosyl)imidazole-4-carboxylate + L-Aspartic acid + Adenosine triphosphate <=> SAICAR + phosphate + hydron + ADP

Pathways:
Purine metabolism (ec00230)

Metabolites:
5-amino-1-(5-phospho-D-ribosyl)imidazole-4-carboxylate; Adenosine triphosphate; SAICAR; (2S)-2-[5-Amino-1-(5-phospho-beta-D-ribosyl)imidazole-4-carboxamido]succinic acid; hydron; L-Aspartic acid; phosphate; ADP

Gene Ontology:
Function: nucleoside binding; purine nucleoside binding; catalytic activity; adenyl nucleotide binding; adenyl ribonucleotide binding; ligase activity; ATP binding; ligase activity, forming carbon-nitrogen bonds; acid-amino acid ligase activity; phosphoribosylaminoimidazolesuccinocarboxamide synthase activity; binding
Process: metabolic process; nitrogen compound metabolic process; cellular nitrogen compound metabolic process; nucleobase, nucleoside, nucleotide and nucleic acid metabolic process; nucleobase, nucleoside and nucleotide metabolic process; nucleoside phosphate metabolic process; nucleotide metabolic process; purine nucleotide metabolic process; purine nucleotide biosynthetic process

References:
PMID 3013210, PMID 1756975, PMID 1658741, PMID 7941740, PMID 7731988, PMID 1495480, PMID 14562106, PMID 18407956, PMID 9551557